Regulated entity: MAPK13
Type: protein
Organism: Homo sapiens
Identifier: O15264
Protein name: Mitogen-activated protein kinase 13

Curated causal relations that act on it:
TNFRSF17 (Tumor necrosis factor receptor superfamily member 17) up-regulates MAPK13 (indirect).
  Evidence (PMID 10903733; Homo sapiens): Overexpression of bcma activates the p38 mapk

TRIM27 (Zinc finger protein RFP) up-regulates MAPK13 (indirect).
  Evidence (PMID 12807881; Homo sapiens): We found rfp-mediated activation of both exogenous and endogenous forms of the other stress-activated mapk, p38.

(-)-anisomycin (chemical) up-regulates MAPK13 by chemical activation.
  Evidence (Other; Homo sapiens; CellSignaling;phospho-p38 MAPK (Thr180/Tyr182) (D3F9) XP?? Rabbit mAb)

MAP2K3 (Dual specificity mitogen-activated protein kinase kinase 3) up-regulates the activity of MAPK13 by phosphorylation at Tyr182 (ADAEMTGyVVTRWYR), Thr180 (RHADAEMtGYVVTRW).
  Evidence (PMID 10066767; Homo sapiens, HEK-293 cell; done): p38-δ is activated by environmental stress, extracellular stimulants, and MAPK kinase-3, -4, -6, and -7. we investigated whether this Thr180-Gly-Tyr182 motif was essential for p38-δ activation. Taken together, these results suggest that the dual phosphorylation TGY motif is required for p38-δ activation.

MAP2K4 (Dual specificity mitogen-activated protein kinase kinase 4) up-regulates the activity of MAPK13 by phosphorylation at Thr180 (RHADAEMtGYVVTRW), Tyr182 (ADAEMTGyVVTRWYR).
  Evidence (PMID 10066767; Homo sapiens, HEK-293 cell; done): p38-δ is activated by environmental stress, extracellular stimulants, and MAPK kinase-3, -4, -6, and -7. we investigated whether this Thr180-Gly-Tyr182 motif was essential for p38-δ activation. Taken together, these results suggest that the dual phosphorylation TGY motif is required for p38-δ activation.

MAP2K6 (Dual specificity mitogen-activated protein kinase kinase 6) up-regulates the activity of MAPK13 by phosphorylation at Thr180 (RHADAEMtGYVVTRW), Tyr182 (ADAEMTGyVVTRWYR).
  Evidence (PMID 10066767; Homo sapiens, HEK-293 cell; done): p38-δ is activated by environmental stress, extracellular stimulants, and MAPK kinase-3, -4, -6, and -7. we investigated whether this Thr180-Gly-Tyr182 motif was essential for p38-δ activation. Taken together, these results suggest that the dual phosphorylation TGY motif is required for p38-δ activation.
  Evidence (PMID 9218798; in vitro): SKK3 mediates the activation of SAPK4. Phosphorylation and activation of SAPK4 and SAPK2a by purified SKK3.

MAP2K6 (Dual specificity mitogen-activated protein kinase kinase 6) up-regulates MAPK13 by phosphorylation.
  Evidence (PMID 11242034; Homo sapiens): Mapkk6 was shown to phosphorylate and specifically activate the p38/mpk2 sub of the mitogen-activated protein kinase superfamily.
  Evidence (PMID 8663074; Homo sapiens): Mapkk6 was shown to phosphorylate and specifically activate the p38/mpk2 sub of the mitogen-activated protein kinase superfamily.

MAP2K7 (Dual specificity mitogen-activated protein kinase kinase 7) up-regulates the activity of MAPK13 by phosphorylation at Thr180 (RHADAEMtGYVVTRW), Tyr182 (ADAEMTGyVVTRWYR).
  Evidence (PMID 10066767; Homo sapiens, HEK-293 cell; done): p38-δ is activated by environmental stress, extracellular stimulants, and MAPK kinase-3, -4, -6, and -7. we investigated whether this Thr180-Gly-Tyr182 motif was essential for p38-δ activation. Taken together, these results suggest that the dual phosphorylation TGY motif is required for p38-δ activation.